Equation: L-seryl-[EGF-like domain protein] + UDP-alpha-D-glucose = 3-O-(beta-D-glucosyl)-L-seryl-[EGF-like domain protein] + UDP + H(+)
Left side:
- L-seryl-[EGF-like domain protein]: GENERIC:16010; reactive part L-serine residue (CHEBI:29999)
- UDP-alpha-D-glucose [UDP-α-D-glucose(2−)]: CHEBI:58885; formula C15H22N2O17P2, charge -2; SMILES O=c1ccn([C@@H]2O[C@H](COP(=O)([O-])OP(=O)([O-])O[C@H]3O[C@H](CO)[C@@H](O)[C@H](O)[C@H]3O)[C@@H](O)[C@H]2O)c(=O)[nH]1
Right side:
- 3-O-(beta-D-glucosyl)-L-seryl-[EGF-like domain protein]: GENERIC:14610; reactive part 3-O-(beta-D-glucosyl)-L-seryl residue (CHEBI:140576)
- UDP [UDP(3−)]: CHEBI:58223; formula C9H11N2O12P2, charge -3; SMILES O=c1ccn([C@@H]2O[C@H](COP(=O)([O-])OP(=O)([O-])[O-])[C@@H](O)[C@H]2O)c(=O)[nH]1
- H(+) [hydron]: CHEBI:15378; formula H, charge 1; SMILES [H+]
Reaction SMILES (left to right): *N[C@@H](CO)C(*)=O.O=C1C=CN([C@@H]2O[C@H](COP(=O)([O-])OP(=O)([O-])O[C@H]3O[C@H](CO)[C@@H](O)[C@H](O)[C@H]3O)[C@@H](O)[C@H]2O)C(=O)N1>>*N[C@@H](CO[C@@H]1O[C@H](CO)[C@@H](O)[C@@H](O)[C@H]1O)C(*)=O.O=C1C=CN([C@@H]2O[C@H](COP(=O)([O-])OP(=O)([O-])[O-])[C@@H](O)[C@H]2O)C(=O)N1.[H+]
Status: approved, chemically balanced.

Enzymes curated in Swiss-Prot (10 proteins, 5 organisms):
- Homo sapiens (Human): POGLUT2 (Q6UW63; experimental; PMID:30127001); POGLUT3 (Q7Z4H8; experimental; PMID:30127001); POGLUT1 (Q8NBL1; experimental; PMID:21490058, PMID:21949356)
- Mus musculus (Mouse): Poglut3 (G5E897; by similarity); Poglut1 (Q8BYB9; experimental; PMID:21949356, PMID:26496195); Poglut2 (Q9JHP7; by similarity)
- Bos taurus (Bovine): POGLUT1 (Q5E9Q1; by similarity)
- Danio rerio (Zebrafish) (Brachydanio rerio): poglut2 (Q7ZVE6; by similarity)
- Rattus norvegicus (Rat): Poglut1 (G3V9D0; by similarity); Poglut3 (Q566E5; by similarity)

Literature: PMID:28775322, PMID:30127001

Enzyme classification: EC 2.4.1.376, EGF-domain serine glucosyltransferase
Gene Ontology function: GO:0140561 EGF-domain serine glucosyltransferase activity
Cross-references: MetaCyc RXN-21074; KEGG R09315
Rhea entry RHEA:58116.
